Transport systems of one family in the Transporter Classification Database (Phosphotransfer-driven Group Translocators).

Glucitol porter (also transports 2-C-methyl-D-erythritol, an isoprenoid biosynthetic precursor; Testa et al., 2004)
Example: Glucitol IIBC1-IIC2-IIA complex of E. coli [Bacteria and phosphorylates]
Substrates: glucitol
Proteins: srlB (P05706) - PTS system glucitol/sorbitol-specific EIIA component - Escherichia coli (strain K12) - Cytoplasm; srlA (P56579) - PTS system glucitol/sorbitol-specific EIIC component - Escherichia coli (strain K12) - 3 TMS - Cell inner membrane / Multi-pass membrane protein; srlE (P56580) - PTS system glucitol/sorbitol-specific EIIB component - Escherichia coli (strain K12)
PMIDs: 3553176, 9205837, 9278503, 16397293, 16738553, 1334233, 15919996, 1630305

The Glucitol Enzyme II complex, IICBC (GutA1A2) IIA (GutB)
Example: GutA1A2B of Clostridium beijerinckii GutA1 (O32332) GutA2 (O32333) GutB (O32334) [Bacteria]
Substrates: glucitol
Proteins: srlA (O32332) - PTS system glucitol/sorbitol-specific EIIC component - Clostridium beijerinckii (strain ATCC 51743 / NCIMB 8052) (Clostridium acetobutylicum) - 4 TMS - Cell membrane / Multi-pass membrane protein; srlE (O32333) - PTS system glucitol/sorbitol-specific EIIB component - Clostridium beijerinckii (strain ATCC 51743 / NCIMB 8052) (Clostridium acetobutylicum); O32334 - GutB - Clostridium beijerinckii
PMIDs: 9572925

This is The PTS Glucitol (Gut) Family (TC 4.A.4).